L-arabinose degradation IV

Source: MetaCyc pathway diagram

Processes:
1. NAD(P)+ + L-arabinofuranose => NAD(P)H + H+ + L-arabinono-1,4-lactone
   catalysed by: Gdh; AraA
2. H2O + L-arabinono-1,4-lactone => L-arabinonate + H+
   catalysed by: AraB
3. L-arabinonate => H2O + 2-dehydro-3-deoxy-L-arabinonate
   catalysed by: D-xylonate dehydratase; AraC
4. 2-dehydro-3-deoxy-L-arabinonate <=> pyruvate + glycolaldehyde
   catalysed by: 2-dehydro-3-deoxy-D-arabinonate aldolase [multifunctional]
5. glycolaldehyde + A => A(H2) + glycolate + H+
   catalysed by: glycolaldehyde oxidoreductase (glycolaldehyde oxidoreductase large subunit, glycolaldehyde oxidoreductase medium subunit, glycolaldehyde oxidoreductase small subunit)
6. glycolate + NAD+ <=> glyoxylate + NADH + H+
   catalysed by: GyaR; glyoxylate reductase 1; glycolate dehydrogenase
7. acetyl-CoA + glyoxylate + H2O => H+ + coenzyme A + (S)-malate
   catalysed by: YNL117W; malate synthase; MLS; GlcB [plasma membrane] (needs or is activated by Mg2+ [plasma membrane], Mn2+ [plasma membrane]) (inhibited by phosphoenolpyruvate [plasma membrane], (S)-malate [plasma membrane], oxalate [plasma membrane], 3-bromopyruvate [plasma membrane]); GlcB [plasma membrane]; YIR031C; AceB (needs or is activated by Mg2+) (inhibited by oxalate, pyruvate); malate/β-methylmalate synthase; GlcB (needs or is activated by Mg2+) (inhibited by glycolate, pyruvate, oxalate)
8. L-arabinofuranose => L-arabinopyranose

Identifier: PWY-7295
